Itgb7: innate immunity interactions
Curated in InnateDB. Organism: Mus musculus.

- EED interacts with Itgb7 (physical association). pull down, B cell, B-lymphoma cell line, PMID 9765275